PAK1: pathway-derived functional interactions
Reactome functional interaction network. Organism: Homo sapiens.

- PAK1 acts on [activation, catalysis, inhibition, same complex, shared input] RAC1.
- PAK1 acts on [activation, catalysis] LIMK1, RAF1.
- PAK1 acts on [activation] ARHGDIA, MAP2K1, MAP2K3, MAP2K4, MAP2K6, MAP3K1, MAPK11, MAPK14, NCF1, NCF2, PLK1, TRIO.
- PAK1 acts on [catalysis, same complex, shared input] VAV1, VAV2, VAV3.
- PAK1 acts on [catalysis] CDH5, CTNNA1, CTNND1, CTTN, HRAS, JUP, KRAS, MAPK4, MAPK6, MYL12A, NRAS.
- PAK1 acts on and is acted on by [activation, catalysis, same complex, shared input] CDC42.
- PAK1 acts on and is acted on by [catalysis, shared input] PAK2, PAK3.
- PAK1 inhibits (-) [inhibition] MYH10, MYH11, MYH14, MYH9, MYL12B, MYL6, MYL9.
- PAK1 is acted on by [activation, same complex, shared input] EFNB1, EFNB2, EFNB3, EPHB2, FYN, PTK2, SRC, YES1.
- PAK1 is acted on by [activation] KALRN, PDGFB, PDGFRB.
- PAK1 is acted on by [catalysis, same complex, shared input] NCK1.
- PAK1 is functionally linked, without direction, to [catalysis, inhibition] PPP1CB, PPP1R12A, PPP1R12B.
- PAK1 is functionally linked, without direction, to [same complex, shared input] ARHGEF6, ARHGEF7, AURKA, DCC, DOK2, EGF, EGFR, EPHB1, EPHB3, EPHB4, EPHB6, FES, FLNA, GIT1, GNB1, GNG2, GRAP2, GRB2, LAT, LCP2, NCK2, NRP1, NTN1, PLCG1, PLCG2, PLXNA1, PLXNA2, PLXNA3, PLXNA4, PXN, RAC2, RHOH, RHOJ, RHOQ, RHOU, RHOV, SEMA3A, SHC1, SOS1.
- PAK1 is functionally linked, without direction, to [same complex] GIT2.
- PAK1 is inhibited by (-) [inhibition, same complex, shared input] NF2.